CPD-18669 (cpd36539) in ModelSEED biochemistry

formula C79H143O6R6, charge 0; SMILES *CCCCCCCCCCCCC[C@@H](*)C[C@@H](C)C[C@@H](C)C[C@@H](C)C(=O)O[C@H](CCCCCCCCCCCCC*c1ccc(O)cc1)C[C@@H](CCCC[C@H](C)[C@@H](C*)OC)OC(=O)[C@H](C)C[C@H](C)C[C@H](C)C[C@H](*)CCCCCCCCCCCCC*

Synonyms: a dimycocerosyl phenolphthiocerol

MetaCyc CPD-18669

Formed in:
- 2 mycocerosyl-MAS + Phenolphthiocerols <=> 2 ACP + CPD-18669 (rxn47562)
Consumed in:
- dTDP-rhamnose + CPD-18669 <=> H+ + dTDP + CPD-18680 (rxn47063)